Reaction: H(+) + (S)-2,3-dihydrodipicolinate + 2 H2O = pyruvate + L-aspartate 4-semialdehyde
Mass and charge balanced.
Compounds:
- H(+) (MNXM1; mnx:PROTON), H, charge 1, SMILES [H+]
- (S)-2,3-dihydrodipicolinate (MNXM807; chebi:30620), C7H5NO4, charge -2, SMILES O=C([O-])C1=N[C@H](C(=O)[O-])CC=C1
- H2O (WATER; mnx:WATER), H2O, charge 0, SMILES [H]O[H]
- pyruvate (MNXM23; chebi:15361), C3H3O3, charge -1, SMILES CC(=O)C(=O)[O-]
- L-aspartate 4-semialdehyde (MNXM361; chebi:537519), C4H7NO3, charge 0, SMILES [NH3+][C@@H](CC=O)C(=O)[O-]

The same reaction in each source database:
- BiGG: 2,3-Dihydrodipicolinate + H+ + 2 H2O H2O = L-Aspartate 4-semialdehyde + Pyruvate
- BiGG: H+ + 2 H2O H2O + 2,3-Dihydrodipicolinate = L-Aspartate 4-semialdehyde + Pyruvate
- Rhea: L-aspartate 4-semialdehyde + pyruvate = (S)-2,3-dihydrodipicolinate + 2 H2O + H(+)
- SABIO-RK: Pyruvate + L-Aspartate 4-semialdehyde = 2 H2O + L-2,3-Dihydrodipicolinate
- ModelSEED: Pyruvate + L-Aspartate4-semialdehyde = 2 H2O + H+ + Dihydrodipicolinate
- VMH: Pyruvate + L-Aspartate 4-semialdehyde => h + 2 Water + 2,3-Dihydrodipicolinate

Names: Dihydrodipicolinate synthase; L-aspartate-4-semialdehyde hydro-lyase (adding pyruvate and cyclizing); L-Aspartate-4-semialdehyde hydro-lyase (adding pyruvate and cyclizing); L-Aspartate-4-semialdehyde hydro-lyase (adding pyruvate and; L-aspartate-4-semialdehyde hydro-lyase [adding pyruvate and cyclizing, (S)-2,3-dihydropyridine-2,6-dicarboxylate-forming]; R02292; cyclizing); dihydrodipicolinate synthase; dihydrodipicolinatesynthase; dihydrodipicolinic acid synthase; dihydropicolinate synthetase; DIHYDRODIPICSYN-RXN.d; 4-hydroxy-tetrahydrodipicolinate synthase
EC numbers: 4.2.1.52 (Transferred entry: 4.3.3.7); 4.3.3.7 (4-hydroxy-tetrahydrodipicolinate synthase)
Source identifiers: BiGG DHDPS, BiGG DHPS_h, Rhea 14845, SABIO-RK 2256, ModelSEED rxn01644, ModelSEED rxn19487, VMH DHDPS
MetaNetX MNXR125801
